Reversing epigenetic repression of transposable elements for improving tumor immunogenicity
Reversing epigenetic repression of transposable elements for improving tumor immunogenicity. Xi Wang, et al. Cancer Commun (Lond). 2022 Mar;42(3):266-268. PMC8923098, F1

KDM5B recruits SETDB1 to silence TEs by H3K9me3 modification in the repression of tumor immunogenicity. Targeting KDM5B mediated epigenetic silencing of TE can induce tumor intrinsic immunity, mainly in two ways: (1) activating of IFN response in tumor cells: TE transcripts can form nucleic acid molecules such as dsRNA and reverse‐transcribed dsDNA, which leads to the efficient activation of MDA5 and cGAS‐STING sensing pathways and downstream IFN signaling; (2) boosting specific cytotoxic T cell response: upregulated expression of TE‐encoded peptides in tumor cells can activate TE‐specific T cell anti‐tumor response by MHCI antigen presentation pathway. Abbreviations: SETDB1, SET domain bifurcated histone lysine methyltransferase 1; KDM5B, lysine demethylase 5B; TE, transposable element; IFN, interferon; MDA5, melanoma differentiation‐associated gene 5; cGAS, cyclic GMP‐AMP synthase; cGAMP, cyclic GMP‐AMP; STING, stimulator of interferon genes; MHCI, major histocompatibility complex class I; RT, reverse transcription; ER, endoplasmic reticulum; dsRNA, double‐stranded RNA; dsDNA, double‐stranded DNA.

Possible Homo sapiens genes, matched automatically to the figure's text: SETDB1, TES, CGAS, MAVS
